Pathway: L-isoleucine biosynthesis
Organism: Staphylococcus aureus (strain MSSA476)

Class: Amino-acid biosynthesis

Sub-pathway: 2-oxobutanoate from L-threonine
Step 1 of 1: L-threonine dehydratase biosynthetic IlvA, gene ilvA (SAS1966), UniProt Q3V7T4, EC 4.3.1.19
  L-threonine = 2-oxobutanoate + NH4(+) [RHEA:22108]
  Cofactors: pyridoxal 5'-phosphate

Sub-pathway: L-isoleucine from 2-oxobutanoate
Step 2 of 4: Ketol-acid reductoisomerase (NADP(+)), gene ilvC (SAS1961), UniProt Q6G7Q2, EC 1.1.1.86
  (2R)-2,3-dihydroxy-3-methylbutanoate + NADP(+) = (2S)-2-acetolactate + NADPH + H(+) [RHEA:22068]
  (2R,3R)-2,3-dihydroxy-3-methylpentanoate + NADP(+) = (S)-2-ethyl-2-hydroxy-3-oxobutanoate + NADPH + H(+) [RHEA:13493]
  Cofactors: Mg(2+)
  Function: Involved in the biosynthesis of branched-chain amino acids (BCAA). Catalyzes an alkyl-migration followed by a ketol-acid reduction of (S)-2-acetolactate (S2AL) to yield (R)-2,3-dihydroxy-isovalerate. In the isomerase reaction, S2AL is rearranged via a Mg-dependent methyl migration to produce 3-hydroxy-3-methyl-2-ketobutyrate (HMKB). In the reductase reaction, this 2-ketoacid undergoes a metal-dependent reduction by NADPH to yield (R)-2,3-dihydroxy-isovalerate.
  Evidence for the pathway: by sequence model
Step 3 of 4: Dihydroxy-acid dehydratase, gene ilvD (SAS1958), UniProt Q6G7Q4, EC 4.2.1.9
  (2R)-2,3-dihydroxy-3-methylbutanoate => 3-methyl-2-oxobutanoate + H2O [RHEA:24809]
  (2R,3R)-2,3-dihydroxy-3-methylpentanoate => (S)-3-methyl-2-oxopentanoate + H2O [RHEA:27694]
  Cofactors: [2Fe-2S] cluster, Mg(2+)
  Function: Functions in the biosynthesis of branched-chain amino acids. Catalyzes the dehydration of (2R,3R)-2,3-dihydroxy-3-methylpentanoate (2,3-dihydroxy-3-methylvalerate) into 2-oxo-3-methylpentanoate (2-oxo-3-methylvalerate) and of (2R)-2,3-dihydroxy-3-methylbutanoate (2,3-dihydroxyisovalerate) into 2-oxo-3-methylbutanoate (2-oxoisovalerate), the penultimate precursor to L-isoleucine and L-valine, respectively.
  Evidence for the pathway: by sequence model
Step 4 of 4: Probable branched-chain-amino-acid aminotransferase, gene ilvE (SAS0512), UniProt Q6GBT3, EC 2.6.1.42
  L-leucine + 2-oxoglutarate = 4-methyl-2-oxopentanoate + L-glutamate [RHEA:18321]
  L-isoleucine + 2-oxoglutarate = (S)-3-methyl-2-oxopentanoate + L-glutamate [RHEA:24801]
  L-valine + 2-oxoglutarate = 3-methyl-2-oxobutanoate + L-glutamate [RHEA:24813]
  Cofactors: pyridoxal 5'-phosphate
  Function: Acts on leucine, isoleucine and valine.
